MNXR187344: reaction in the MetaNetX namespace

Reaction: 1-4-alpha-D-Glucan (MNXM733516) = GlgE-Glycogen (MNXM744384)
Not balanced or not checked.
Compounds:
- 1-4-alpha-D-Glucan (MNXM733516; seedM:cpd21754), C24H40O21*2, charge 0, SMILES [*]O[C@H]1O[C@H](CO)[C@@H](O[C@H]2O[C@H](CO)[C@@H](O[C@H]3O[C@H](CO)[C@@H](O[C@H]4O[C@H](CO)[C@@H](O[*])[C@H](O)[C@H]4O)[C@H](O)[C@H]3O)[C@H](O)[C@H]2O)[C@H](O)[C@H]1O
- GlgE-Glycogen (MNXM744384; seedM:cpd37217), C186H310O155*2, charge 0, SMILES [*]O[C@H]1O[C@H](CO)[C@@H](O[C@H]2O[C@H](C)[C@@H](O[C@H]3O[C@H](CO)[C@@H](O[C@H]4O[C@H](CO[C@H]5O[C@H](CO)[C@@H](O[C@H]6O[C@H](CO)[C@@H](O[C@H]7O[C@H](CO)[C@@H](O[C@H]8O[C@H](CO)[C@@H](O[C@H]9O[C@H](CO)[C@@H](O[C@H]%10O[C@H](CO)[C@@H](O[C@H]%11O[C@H](CO)[C@@H](O)[C@H](O)[C@H]%11O)[C@H](O)[C@H]%10O)[C@H](O)[C@H]9O)[C@H](O)[C@H]8O)[C@H](O)[C@H]7O)[C@H](O)[C@H]6O)[C@H](O)[C@H]5O)[C@@H](O[C@H]5O[C@H](CO)[C@@H](O[C@H]6O[C@H](CO)[C@@H](O[C@H]7O[C@H](CO)[C@@H](O[C@H]8O[C@H](CO)[C@@H](O[C@H]9O[C@H](CO[C@H]%10O[C@H](CO)[C@@H](O[C@H]%11O[C@H](CO)[C@@H](O[C@H]%12O[C@H](CO)[C@@H](O[C@H]%13O[C@H](CO[C@H]%14O[C@H](CO)[C@@H](O[C@H]%15O[C@H](CO)[C@@H](O[C@H]%16O[C@H](CO)[C@@H](O[C@H]%17O[C@H](CO)[C@@H](O[C@H]%18O[C@H](CO)[C@@H](O[C@H]%19O[C@H](CO)[C@@H](O[C@H]%20O[C@H](CO)[C@@H](O)[C@H](O)[C@H]%20O)[C@H](O)[C@H]%19O)[C@H](O)[C@H]%18O)[C@H](O)[C@H]%17O)[C@H](O)[C@H]%16O)[C@H](O)[C@H]%15O)[C@H](O)[C@H]%14O)[C@@H](O[C@H]%14O[C@H](CO)[C@@H](O[C@H]%15O[C@H](CO)[C@@H](O[C@H]%16O[C@H](CO)[C@@H](O)[C@H](O)[C@H]%16O)[C@H](O)[C@H]%15O)[C@H](O)[C@H]%14O)[C@H](O)[C@H]%13O)[C@H](O)[C@H]%12O)[C@H](O)[C@H]%11O)[C@H](O)[C@H]%10O)[C@@H](O[C@H]%10O[C@H](CO)[C@@H](O[*])[C@H](O)[C@H]%10O)[C@H](O)[C@H]9O)[C@H](O)[C@H]8O)[C@H](O)[C@H]7O)[C@H](O)[C@H]6O)[C@H](O)[C@H]5O)[C@H](O)[C@H]4O)[C@H](O)[C@H]3O)[C@H](O)[C@H]2O)[C@H](O)[C@H]1O

The same reaction in each source database:
- ModelSEED rxn47237: 1-4-alpha-D-Glucan = GlgE-Glycogen
